Il27ra+Il6st
Organism: Mus musculus

Ligands in cell-cell communication lists:
- Ebi3+Il27: listed by LIANA mouse consensus
- Il27+Ebi3: listed by CellChatDB v2; IL12 signalling; secreted signaling; PMID 25861977